Pathway figure: A work model for Sox3-Cyp19a1a in ovary development in zebrafish
Paper: Loss-of-function of sox3 causes follicle development retardation and reduces fecundity in zebrafish. Qiang Hong, et al. Protein Cell. 2019 May;10(5):347-364. PMC6468042, Figure 7
Candidate Homo sapiens genes, from OCR of the figure and alias matching: SOX3

Caption: A work model for Sox3-Cyp19a1a in ovary development in zebrafish. (A) The pathway of 17β-E2 synthesis in ovary. Sox3 binds to the promoter of cyp19a1a and up-regulates the cyp19a1a expression, which promotes 17β-E2 synthesis via the two pathways, one is that androstenedione is converted to estrone and another is that testosterone is converted to 17β-E2. (B) Wild-type juvenile gonads are bipotential between 22–28 dpf post fertilization. Cyp19a1a promotes ovary development by up-regulation of 17β-E2 synthesis in wild type. In the absence of Sox3, the expression level of cyp19a1a is down-regulated, which results in a decrease of 17β-E2, thus leads to somatic cell apoptosis in follicles, mostly at early-vitellogenic stage (III) and late-vitellogenic stage (IV), and a reduced fecundity
